CDP-diacylglycerol biosynthesis in Salmonella schwarzengrund (strain CVM19633)

Class: Phospholipid metabolism

Sub-pathway: CDP-diacylglycerol from sn-glycerol 3-phosphate
Step 1 of 3: Glycerol-3-phosphate acyltransferase, gene plsB (SeSA_A4427), UniProt B4TQQ3, EC 2.3.1.15
  sn-glycerol 3-phosphate + an acyl-CoA = a 1-acyl-sn-glycero-3-phosphate + CoA [RHEA:15325]
  Location: Cell inner membrane; Peripheral membrane protein; Cytoplasmic side
  Evidence for the pathway: by sequence model
